Increase, Hyperplasia (Leydig cells) leads to Increase, Leydig cell tumors
Key event relationship 731, AOP-Wiki
Upstream event: Increase, Hyperplasia (Leydig cells)
Downstream event: Increase, Leydig cell tumors

Part of:
- Decrease in androgen receptor activity leading to Leydig cell tumors (in rat) (AOP 111)
- Inhibition of 5α-reductase leading to Leydig cell tumors (in rat) (AOP 120)